MNXR146090: Polyamine oxidase

Reaction: N-acetylputrescine (MNXM1153) + H2O2 (MNXM732620) + 3-aminopropanal (MNXM736082) = N(1)-acetylspermidine (MNXM501) + O2 (MNXM735438) + H2O (WATER)
Mass and charge balanced.
EC numbers: 1.5.3.11 (Transferred entry: 1.5.3.13, 1.5.3.14, 1.5.3.15, 1.5.3.16 and 1.5.3.17)

The same reaction in each source database:
- Rhea 26027: N(1)-acetylspermidine + O2 + H2O = N-acetylputrescine + 3-aminopropanal + H2O2
- ModelSEED rxn09878 (Polyamine oxidase; U62; polyamine oxidase): H2O + O2 + N1-Acetylspermidine = H2O2 + 3-Aminopropanal + N-Acetylputrescine
